Curated chemical-gene interactions, Comparative Toxicogenomics Database
Organism: Homo sapiens

Interactions in context:
- CYP2A13 protein results in increased activity of the compound (PMID 15725615)
- CYP2A6 protein results in increased activity of the compound (PMID 15725615)

Compound: N-nitrosoguvacoline (MeSH C036676)
